Ligand: clonidine
Type: synthetic organic, approved drug

Targets:
1. α1D-adrenoceptor [ADRA1D] (agonist; pKi 5.6; human; PMID 34355529)
2. α1D-adrenoceptor [Adra1d] (agonist, full agonist; pKi 6.9; rat; PMID 7969082)
3. α2A-adrenoceptor [ADRA2A] (agonist; pIC50 8.2; human; PMID 36101495)
4. α2A-adrenoceptor [ADRA2A] (agonist; pKi 6.7-9.2; human; PMID 9824686, 9605427, 9760042, 36101495)
5. α2B-adrenoceptor [ADRA2B] (agonist; pIC50 8.6; human; PMID 36101495)
6. α2B-adrenoceptor [ADRA2B] (agonist, partial agonist; pKi 6.3-9.5; human; PMID 9824686, 9605427, 9760042, 36101495)
7. α2C-adrenoceptor [ADRA2C] (agonist; pIC50 7.5-7.7; human; PMID 36101495, 25080296)
8. α2C-adrenoceptor [ADRA2C] (agonist; pKi 6.0-7.8; human; PMID 9824686, 9605427, 9760042, 36101495)
9. HCN1 [Hcn1] (channel blocker, antagonist; pIC50 4.4; mouse; PMID 17261653)
10. HCN2 [Hcn2] (channel blocker, antagonist; pIC50 5.1; mouse; PMID 17261653)
11. HCN4 [Hcn4] (channel blocker, antagonist; pIC50 5.0; mouse; PMID 17261653)
12. Organic cation transporter 1 [SLC22A1] (inhibitor, inhibition; pKi 6.3; human; PMID 9655880)